EC 2.5.1.18: glutathione transferase (BRENDA) (part 23 of 27)

Protein in Coturnix sp.: Quail [Temel 2018]
Substrates and products in Coturnix sp.: glutathione + 1-chloro-2,4-dinitrobenzene -> chloride + 2,4-dinitrophenyl-glutathione [Temel 2018]
Inhibitors (-) in Coturnix sp.: 2-[4-[(2E)-3-(2-bromophenyl)prop-2-enoyl]phenyl]-3a,4,7,7a-tetrahydro-1H-4,7-methanoisoindole-1,3(2H)-dione (noncompetitive inhibition) [Temel 2018]; 2-[4-[(2E)-3-(2-chlorophenyl)prop-2-enoyl]phenyl]-3a,4,7,7a-tetrahydro-1H-4,7-methanoisoindole-1,3(2H)-dione (noncompetitive inhibition) [Temel 2018]; 2-[4-[(2E)-3-(3-bromophenyl)prop-2-enoyl]phenyl]-3a,4,7,7a-tetrahydro-1H-4,7-methanoisoindole-1,3(2H)-dione [Temel 2018]; 2-[4-[(2E)-3-(3-chlorophenyl)prop-2-enoyl]phenyl]-3a,4,7,7a-tetrahydro-1H-4,7-methanoisoindole-1,3(2H)-dione [Temel 2018]; 2-[4-[(2E)-3-(4-bromophenyl)prop-2-enoyl]phenyl]-3a,4,7,7a-tetrahydro-1H-4,7-methanoisoindole-1,3(2H)-dione (competitive inhibition) [Temel 2018]; 2-[4-[(2E)-3-(4-chlorophenyl)prop-2-enoyl]phenyl]-3a,4,7,7a-tetrahydro-1H-4,7-methanoisoindole-1,3(2H)-dione (noncompetitive inhibition) [Temel 2018]; 2-[4-[(2E)-3-(4-methylphenyl)prop-2-enoyl]phenyl]-3a,4,7,7a-tetrahydro-1H-4,7-methanoisoindole-1,3(2H)-dione (noncompetitive inhibition) [Temel 2018]
Ki in Coturnix sp.: 0.00304 mM for 2-[4-[(2E)-3-(4-bromophenyl)prop-2-enoyl]phenyl]-3a,4,7,7a-tetrahydro-1H-4,7-methanoisoindole-1,3(2H)-dione (at pH 6.5, temperature not specified in the publication) [Temel 2018]; 0.0186 mM for 2-[4-[(2E)-3-(2-chlorophenyl)prop-2-enoyl]phenyl]-3a,4,7,7a-tetrahydro-1H-4,7-methanoisoindole-1,3(2H)-dione (at pH 6.5, temperature not specified in the publication) [Temel 2018]; 0.02435 mM for 2-[4-[(2E)-3-(4-methylphenyl)prop-2-enoyl]phenyl]-3a,4,7,7a-tetrahydro-1H-4,7-methanoisoindole-1,3(2H)-dione (at pH 6.5, temperature not specified in the publication) [Temel 2018]; 0.02854 mM for 2-[4-[(2E)-3-(2-bromophenyl)prop-2-enoyl]phenyl]-3a,4,7,7a-tetrahydro-1H-4,7-methanoisoindole-1,3(2H)-dione (at pH 6.5, temperature not specified in the publication) [Temel 2018]; 0.1315 mM for 2-[4-[(2E)-3-(4-chlorophenyl)prop-2-enoyl]phenyl]-3a,4,7,7a-tetrahydro-1H-4,7-methanoisoindole-1,3(2H)-dione (at pH 6.5, temperature not specified in the publication) [Temel 2018]
IC50 in Coturnix sp.: 0.01 mM for 2-[4-[(2E)-3-(4-bromophenyl)prop-2-enoyl]phenyl]-3a,4,7,7a-tetrahydro-1H-4,7-methanoisoindole-1,3(2H)-dione (at pH 6.5, temperature not specified in the publication) [Temel 2018]; 0.023 mM for 2-[4-[(2E)-3-(2-chlorophenyl)prop-2-enoyl]phenyl]-3a,4,7,7a-tetrahydro-1H-4,7-methanoisoindole-1,3(2H)-dione (at pH 6.5, temperature not specified in the publication) [Temel 2018]; 0.02875 mM for 2-[4-[(2E)-3-(4-methylphenyl)prop-2-enoyl]phenyl]-3a,4,7,7a-tetrahydro-1H-4,7-methanoisoindole-1,3(2H)-dione (at pH 6.5, temperature not specified in the publication) [Temel 2018]; 0.1155 mM for 2-[4-[(2E)-3-(4-chlorophenyl)prop-2-enoyl]phenyl]-3a,4,7,7a-tetrahydro-1H-4,7-methanoisoindole-1,3(2H)-dione (at pH 6.5, temperature not specified in the publication) [Temel 2018]; 0.1575 mM for 2-[4-[(2E)-3-(2-bromophenyl)prop-2-enoyl]phenyl]-3a,4,7,7a-tetrahydro-1H-4,7-methanoisoindole-1,3(2H)-dione (at pH 6.5, temperature not specified in the publication) [Temel 2018]
Source tissue in Coturnix sp.: liver [Temel 2018]
Purification in Coturnix sp.: GSH-agarose column chromatography and Superdex S200 gel filtration [Temel 2018]
Names used in Coturnix sp.: glutathione S-transferase [Temel 2018]; GST [Temel 2018]

Protein in Plutella xylostella: diamondback moth [Yamamoto 2016]
Substrates and products in Plutella xylostella: glutathione + 1-chloro-2,4-dinitrobenzene -> chloride + 2,4-dinitrophenyl-glutathione [Yamamoto 2016]; glutathione + ethacrynic acid -> ? (best substrate) [Yamamoto 2016]; no activity with 1,2-epoxy-3-(4-nitrophenoxy) propane, 4-nitrobenzyl chloride, 4-nitrophenethyl bromide, 4-hydroxynonenal, 4-nitrophenyl acetate, and H2O2 [Yamamoto 2016]
Inhibitors (-) in Plutella xylostella: bendiocarb [Yamamoto 2016]; chlorfenapyr [Yamamoto 2016]; diazinon (about 30% residual activity at 1 mM) [Yamamoto 2016]; imidacloprid (about 30% residual activity at 1 mM) [Yamamoto 2016]; permethrin (about 50% residual activity at 1 mM) [Yamamoto 2016]
KM in Plutella xylostella: 1.57 mM for 1-chloro-2,4-dinitrobenzene (at pH 7.0 and 30°C) [Yamamoto 2016]; 2.1 mM for Ethacrynic acid (at pH 7.0 and 30°C) [Yamamoto 2016]
Specific activity in Plutella xylostella: 0.041 µmol/min/mg (with 1-chloro-2,4-dinitrobenzene as substrate, at pH 7.0 and 30°C) [Yamamoto 2016]; 0.041 µmol/min/mg (with ethacrynic acid as substrate, at pH 7.0 and 30°C) [Yamamoto 2016]
Function in Plutella xylostella: physiological function (the enzyme contributes to insecticide metabolism in the diamondback moth) [Yamamoto 2016]
Subunits in Plutella xylostella: x * 25000, SDS-PAGE [Yamamoto 2016]
pH optimum in Plutella xylostella: 7 [Yamamoto 2016]
pH range in Plutella xylostella: 7-10 (the enzyme retains more than 80% original activity at pH values of 7.0 to 10.0) [Yamamoto 2016]
pH stability in Plutella xylostella: 7-10 (the enzyme remains stable for 24 h at pH 7.0-10.0 and retains about 50% and less than 10% activity after 24 h at pH 6.0 and 11.0, respectively) [Yamamoto 2016]
Thermal stability in Plutella xylostella: 30-70 °C (the enzyme shows about 100%, 80%, 60%, 30% and no activity after 30 min at 30, 40, 50, 60, and 70°C) [Yamamoto 2016]
Cloning in Plutella xylostella: expressed in Escherichia coli Rosetta (DE3) pLysS cells [Yamamoto 2016]
Purification in Plutella xylostella: Ni2+-affinity column chromatography and Superdex S200 gel filtration [Yamamoto 2016]
Names used in Plutella xylostella: glutathione S-transferase [Yamamoto 2016]; GSTU1 [Yamamoto 2016]

Protein in Pisum sativum: pea [Edwards 1996, Jakoby 1977]
Substrates and products in Pisum sativum: glutathione + 1-chloro-2,4-dinitrobenzene -> S-2,4-dinitrophenylglutathione + HCl [Edwards 1996, Jakoby 1977]; glutathione + cumene hydroperoxide -> ? [Edwards 1996]; glutathione + fluorodifen -> 4-nitrophenol + 2-nitro-4-trifluoromethylphenol-glutathione [Edwards 1996]; GSTC: activity towards 1-chloro-2,4-dinitrobenzene, GSTF: activity towards the herbicide fluorodifen, GPOX: peroxidase activity, overview: xenobiotic substrates [Edwards 1996]
Metals and ions in Pisum sativum: CuCl2 (0.05 mM and 0.5 mM increases activity of GPOX) [Edwards 1996]
KM in Pisum sativum: 0.025 mM for fluorodifen [Edwards 1996]; 0.55 mM for glutathione [Edwards 1996]
Source tissue in Pisum sativum: root [Edwards 1996]; seedling (etiolated) [Edwards 1996]
Subunits in Pisum sativum: dimer (1 * 30000 + 1 * 27500 or 1 * 30000 + 1 * 29000, SDS-PAGE, GSTF) [Edwards 1996]; dimer (1 * 27500 + 1 * 29000, SDS-PAGE, GSTC and GPOX) [Edwards 1996]; dimer [Jakoby 1977]
Molecular weight in Pisum sativum: 27500 Da (1 * 30000 + 1 * 27500 or 1 * 30000 + 1 * 29000, SDS-PAGE, GSTF) [Edwards 1996]; 27500 Da (1 * 27500 + 1 * 29000, SDS-PAGE, GSTC and GPOX) [Edwards 1996]; 29000 Da (1 * 30000 + 1 * 27500 or 1 * 30000 + 1 * 29000, SDS-PAGE, GSTF) [Edwards 1996]; 29000 Da (1 * 27500 + 1 * 29000, SDS-PAGE, GSTC and GPOX) [Edwards 1996]; 30000 Da (1 * 30000 + 1 * 27500 or 1 * 30000 + 1 * 29000, SDS-PAGE, GSTF) [Edwards 1996]; 48000-54000 Da (gel filtration) [Edwards 1996]
pH optimum in Pisum sativum: 9.3-9.5 (cleavage of fluorodifen) [Edwards 1996]
Storage in Pisum sativum: 4°C, 30% loss of activity after 16 h [Edwards 1996]
Purification in Pisum sativum: GSTC: activity towards 1-chloro-2,4-dinitrobenzene, GSTF: activity towards the herbicide fluorodifen, GPOX: peroxidase activity [Edwards 1996]

Protein in Lactuca sativa: studied in [Park 2005b]
Substrates and products in Lactuca sativa: 1,2-epoxy-3-(p-nitrophenoxy)propane + glutathione -> ? [Park 2005b]; 1-chloro-2,3-dinitrobenzene + glutathione -> S-(2,3-dinitrophenyl)glutathione + HCl [Park 2005b]; ethacrynic acid + glutathione -> ? [Park 2005b]; the enzyme also exhibits glutathione peroxidase activity towards cumene hydroperoxide [Park 2005b]
Inhibitors (-) in Lactuca sativa: benastatin A (IC50: 0.00041 mM) [Park 2005b]; Ethacrynic acid (0.00028 mM) [Park 2005b]; S-(2,4-dinitrophenyl)glutathione (IC50: 0.0034 mM) [Park 2005b]; S-hexyl-GSH (IC50: 0.0152 mM) [Park 2005b]; S-methyl-GSH (IC50: 0.0123 mM) [Park 2005b]
IC50 in Lactuca sativa: 0.00041 mM for benastatin A (IC50: 0.00041 mM) [Park 2005b]; 0.0034 mM for S-(2,4-dinitrophenyl)glutathione (IC50: 0.0034 mM) [Park 2005b]; 0.0123 mM for S-methyl-GSH (IC50: 0.0123 mM) [Park 2005b]; 0.0152 mM for S-hexyl-GSH (IC50: 0.0152 mM) [Park 2005b]
Specific activity in Lactuca sativa: 4.03 µmol/min/mg [Park 2005b]
Subunits in Lactuca sativa: dimer (2 * 23000, SDS-PAGE) [Park 2005b]
Molecular weight in Lactuca sativa: 23000 Da (2 * 23000, SDS-PAGE) [Park 2005b]; 48000 Da (gel filtration) [Park 2005b]
Thermal stability in Lactuca sativa: 45 °C (10 min, stable up to) [Park 2005b]; 50 °C (10 min, about 40% loss of activity) [Park 2005b]; 60 °C (10 min, about 75% loss of activity) [Park 2005b]; 65 °C (10 min, about 90% loss of activity) [Park 2005b]

Protein in Alternaria brassicicola: studied in [Calmes 2015]
Substrates and products in Alternaria brassicicola: 1-chloro-2,4-dinitrobenzene + glutathione -> S-(2,4-dinitrophenyl)glutathione + HCl [Calmes 2015]; isoforms GTT1.2, GSTO1, and Ure2pB1 show no activity with allyl-isothiocyanate,, benzyl-isothiocyanate, or phenylethyl-isothiocyanate [Calmes 2015]
KM in Alternaria brassicicola: 0.4 mM for 1-chloro-2,4-dinitrobenzene (isoform GSTFuA1, at pH 7.5, temperature not specified in the publication) [Calmes 2015]; 0.45 mM for glutathione (isoform GSTO1, at pH 7.5, temperature not specified in the publication) [Calmes 2015]; 0.5 mM for glutathione (isoform GSTFuA1, at pH 7.5, temperature not specified in the publication) [Calmes 2015]; 0.87 mM for glutathione (isoform Ure2pB1, at pH 7.5, temperature not specified in the publication) [Calmes 2015]; 1.33 mM for glutathione (isoform GTT1.2, at pH 7.5, temperature not specified in the publication) [Calmes 2015]; 1.82 mM for 1-chloro-2,4-dinitrobenzene (isoform GTT1.2, at pH 7.5, temperature not specified in the publication) [Calmes 2015]; 5.01 mM for 1-chloro-2,4-dinitrobenzene (isoform Ure2pB1, at pH 7.5, temperature not specified in the publication) [Calmes 2015]
kcat in Alternaria brassicicola: 0.1 s-1 for 1-chloro-2,4-dinitrobenzene (isoform GTT1.2, at pH 7.5, temperature not specified in the publication) [Calmes 2015]; 1.5 s-1 for 1-chloro-2,4-dinitrobenzene (isoform Ure2pB1, at pH 7.5, temperature not specified in the publication) [Calmes 2015]; 38.18 s-1 for 1-chloro-2,4-dinitrobenzene (isoform GSTFuA1, at pH 7.5, temperature not specified in the publication) [Calmes 2015]
Function in Alternaria brassicicola: physiological function (isoforms GTT1.2, GSTFuA1, and GSTO1 are essential for full aggressiveness of Alternaria brassicicola on host plant) [Calmes 2015]
Cloning in Alternaria brassicicola: expressed in Escherichia coli BL21(DE3) cells [Calmes 2015]
Purification in Alternaria brassicicola: ammonium sulfate precipitation, DEAE cellulose column chromatography, and ACA44 gel filtration [Calmes 2015]
Names used in Alternaria brassicicola: glutathione transferase [Calmes 2015]; GST [Calmes 2015]; GSTFuA1 (isoform) [Calmes 2015]; GSTO1 (isoform) [Calmes 2015]; GTT1.2 (isoform) [Calmes 2015]; Ure2pB1 (isoform) [Calmes 2015]

Protein in Eriocheir sinensis: A0A4D7AIN3, A0A4D7AIX1, A0A4D7AVC7 (A0A4D7AIN3: Chinese mitten crab; A0A4D7AIX1: Chinese mitten crab; A0A4D7AVC7: Chinese mitten crab) [Zhang 2020]
Function in Eriocheir sinensis: physiological function (isoform GST1 plays an important role in the metabolic detoxification in Eriocheir sinensis) [Zhang 2020]; physiological function (isoform GST2 plays an important role in the metabolic detoxification in Eriocheir sinensis) [Zhang 2020]; physiological function (isoform GST3 plays an important role in the metabolic detoxification in Eriocheir sinensis) [Zhang 2020]
Expression in Eriocheir sinensis: up-regulated (expression of isoform GSTS1 significantly increases in the hepatopancreas and muscle under the three pesticide (trichlorfon, beta-cypermethrin and avermectin) stresses compared to the control group, and a steady increase in enzyme activity is observed) [Zhang 2020]; up-regulated (expression of the isoform GST2 significantly increases in the hepatopancreas and muscle under the three pesticide (trichlorfon, beta-cypermethrin and avermectin) stresses compared to the control group, and a steady increase in enzyme activity is observed) [Zhang 2020]; up-regulated (expression of the isoform GST3 significantly increases in the hepatopancreas and muscle under the three pesticide (trichlorfon, beta-cypermethrin and avermectin) stresses compared to the control group, and a steady increase in enzyme activity is observed) [Zhang 2020]
Source tissue in Eriocheir sinensis: accessory gonad [Zhang 2020]; hepatopancreas (highest expression in hepatopancreas and muscle) [Zhang 2020]; intestine [Zhang 2020]; muscle (highest expression in hepatopancreas and muscle) [Zhang 2020]; ovary [Zhang 2020]; stomach [Zhang 2020]; testis [Zhang 2020]
Subunits in Eriocheir sinensis: x * 148060, calculated from amino acid sequence [Zhang 2020]; x * 80400, calculated from amino acid sequence [Zhang 2020]; x * 97700, calculated from amino acid sequence [Zhang 2020]
pI in Eriocheir sinensis: 5 (calculated from amino acid sequence) [Zhang 2020]
Names used in Eriocheir sinensis: glutathione S-transferase [Zhang 2020]; GST1 (isoform) [Zhang 2020]; GST2 (isoform) [Zhang 2020]; GST3 (isoform) [Zhang 2020]

Protein in Atactodea striata: studied in [Yang 2003]
Substrates and products in Atactodea striata: 1-chloro-2,3-dinitrobenzene + GSH -> S-(2,3-dinitrophenyl)glutathione + HCl [Yang 2003]; 7-chloro-4-nitrobenzo-2-oxa-1,3-diazole + GSH -> ? (15% of the activity with 1-chloro-2,3-dinitrobenzene) [Yang 2003]; ethacrynic acid + GSH -> ? (9% of the activity with 1-chloro-2,3-dinitrobenzene) [Yang 2003]; nitrophenyl acetate + GSH -> ? (6.5% of the activity with 1-chloro-2,3-dinitrobenzene) [Yang 2003]
KM in Atactodea striata: 0.19 mM for GSH [Yang 2003]; 0.43 mM for 1-chloro-2,3-dinitrobenzene [Yang 2003]
kcat in Atactodea striata: 551 s-1 for GSH [Yang 2003]; 772 s-1 for 1-chloro-2,3-dinitrobenzene [Yang 2003]
Specific activity in Atactodea striata: 108.9 µmol/min/mg [Yang 2003]
Localisation in Atactodea striata: cytosol [Yang 2003]
Source tissue in Atactodea striata: hepatopancreas [Yang 2003]
Subunits in Atactodea striata: dimer (2 * 24000, SDS-PAGE) [Yang 2003]
Molecular weight in Atactodea striata: 24000 Da (2 * 24000, SDS-PAGE) [Yang 2003]; 48000 Da (gel filtration) [Yang 2003]
pH optimum in Atactodea striata: 8 [Yang 2003]
pH range in Atactodea striata: 6.5-9.5 (pH 6.5: about 60% of maximal activity, pH 9.5: about 60% of maximal activity) [Yang 2003]
Temperature optimum in Atactodea striata: 38 °C [Yang 2003]
Temperature range in Atactodea striata: 25-45 °C (about 50% of maximal activity at 25°C and at 45°C) [Yang 2003]
pI in Atactodea striata: 5.5 (isoelectric focusing) [Yang 2003]
Names used in Atactodea striata: asGST5.5 [Yang 2003]

Protein in Paraburkholderia xenovorans: gene bphK [Fortin 2006]
Reaction and mechanism in Paraburkholderia xenovorans: RX + glutathione = HX + R-S-glutathione (the enzyme uses a rapid-equilibrium random-order ternary-complex mechanism or a compulsory order ternary-complex mechanism) [Fortin 2006]
Natural substrates and products in Paraburkholderia xenovorans: glutathione + (2E,4Z)-5-chloro-2-hydroxy-6-oxo-6-phenylhexa-2,4-dienoic acid -> chloride + 5-glutathionyl-2-hydroxy-6-oxo-6-phenylhexa-2,4-dienoic acid [Fortin 2006]; glutathione + (2Z,4E)-3-chloro-2-hydroxy-6-oxo-6-phenylhexa-2,4-dienoic acid -> chloride + 3-glutathionyl-2-hydroxy-6-oxo-6-phenylhexa-2,4-dienoic acid [Fortin 2006]; glutathione + (2Z,4E)-3-chloro-6-(3,5-dichlorophenyl)-2-hydroxy-6-oxohexa-2,4-dienoic acid -> ? [Fortin 2006]; glutathione + 1-chloro-2,4-dinitrobenzene -> chloride + 2,4-dinitrophenyl-glutathione [Fortin 2006]; the enzyme catalyzes the dehalogenation of inhibitory metabolites of polychlorinated biphenyls and may be responsible for facilitation of PCB degradation by the bph pathway, overview [Fortin 2006]
Substrates and products in Paraburkholderia xenovorans: glutathione + (2Z,4E)-3-chloro-2-hydroxy-6-oxo-6-phenylhexa-2,4-dienoic acid -> chloride + 3-glutathionyl-2-hydroxy-6-oxo-6-phenylhexa-2,4-dienoic acid (preferred polychlorinated biphenyl metabolite substrate) [Fortin 2006]
KM in Paraburkholderia xenovorans: steady-state kinetics using 1-chloro-2,4-dinitrobenzene as substrate [Fortin 2006]; 0.11 mM for glutathione (pH 6.5, 25°C, recombinant enzyme, with (2Z,4E)-3-chloro-2-hydroxy-6-oxo-6-phenylhexa-2,4-dienoic acid) [Fortin 2006]; 0.37 mM for glutathione (pH 6.5, 25°C, recombinant enzyme, with (2E,4Z)-5-chloro-2-hydroxy-6-oxo-6-phenylhexa-2,4-dienoic acid) [Fortin 2006]; 0.39 mM for glutathione (pH 6.5, 25°C, recombinant enzyme, with (2Z,4E)-3-chloro-6-(3,5-dichlorophenyl)-2-hydroxy-6-oxohexa-2,4-dienoic acid) [Fortin 2006]
kcat in Paraburkholderia xenovorans: 0.01 s-1 for glutathione (pH 6.5, 25°C, recombinant enzyme, with (2Z,4E)-3-chloro-6-(3,5-dichlorophenyl)-2-hydroxy-6-oxohexa-2,4-dienoic acid) [Fortin 2006]; 0.16 s-1 for glutathione (pH 6.5, 25°C, recombinant enzyme, with (2Z,4E)-3-chloro-2-hydroxy-6-oxo-6-phenylhexa-2,4-dienoic acid) [Fortin 2006]; 0.24 s-1 for glutathione (pH 6.5, 25°C, recombinant enzyme, with (2E,4Z)-5-chloro-2-hydroxy-6-oxo-6-phenylhexa-2,4-dienoic acid) [Fortin 2006]
pH optimum in Paraburkholderia xenovorans: 6.5 (assay at) [Fortin 2006]
Temperature optimum in Paraburkholderia xenovorans: 25 °C (assay at) [Fortin 2006]
Cloning in Paraburkholderia xenovorans: gene bphK, expression in Escherichia coli strain GJ1158 [Fortin 2006]
Purification in Paraburkholderia xenovorans: recombinant BphK from Escherichia coli strain GJ1158 by glutathione affinity chromatography [Fortin 2006]
Names used in Paraburkholderia xenovorans: BphK [Fortin 2006]; glutathione S-transferase [Fortin 2006]

Protein in Monopterus albus: studied in [Huang 2008a]
Substrates and products in Monopterus albus: glutathione + 1-chloro-2,4-dinitrobenzene -> S-(2,4-dinitrophenyl)glutathione + HCl [Huang 2008a]; glutathione + 7-chloro-4-nitrobenzo-2-oxa-1,3-diazole -> ? [Huang 2008a]
KM in Monopterus albus: 0.2 mM for glutathione (at 25°C) [Huang 2008a]; 0.28 mM for 1-chloro-2,4-dinitrobenzene (at 25°C) [Huang 2008a]
kcat in Monopterus albus: 2.44 s-1 for 1-chloro-2,4-dinitrobenzene (at 25°C) [Huang 2008a]; 3.82 s-1 for glutathione (at 25°C) [Huang 2008a]
Specific activity in Monopterus albus: 13.07 µmol/min/mg (after 300fold purification, at 25°C) [Huang 2008a]
Localisation in Monopterus albus: cytosol [Huang 2008a]
Source tissue in Monopterus albus: liver [Huang 2008a]
Subunits in Monopterus albus: homodimer (2 * 26000, SDS-PAGE) [Huang 2008a]; homodimer (2 * 25900, MALDI-TOF mass spectrometry) [Huang 2008a]
Molecular weight in Monopterus albus: 25900 Da (2 * 25900, MALDI-TOF mass spectrometry) [Huang 2008a]; 26000 Da (2 * 26000, SDS-PAGE) [Huang 2008a]; 52000 Da (SDS-PAGE) [Huang 2008a]
pH optimum in Monopterus albus: 7-7.5 [Huang 2008a]
Temperature range in Monopterus albus: 30-50 °C [Huang 2008a]
pH stability in Monopterus albus: 6.5-8.5 (at pH 6.5 and 8.5, GST still has 62% and 72% of its maximum activity) [Huang 2008a]
Thermal stability in Monopterus albus: 30-55 °C (the enzyme retains 80% of its maximum activity at 30°C and 55°C, high thermal stability with 77% of its initial activity at 45°C, retains 90% of its initial activity at 40°C, indicating GST is stable below 40°C) [Huang 2008a]
Purification in Monopterus albus: glutathione-Sepharose 6B column chromatography [Huang 2008a]
Names used in Monopterus albus: GST [Huang 2008a]

Protein in Alburnus tarichi: Van Lake fish [Aksoy 2016]; studied in [Dobritzsch 2020]
Substrates and products in Alburnus tarichi: 1-chloro-2,4-dinitrobenzene + glutathione -> S-(2,4-dinitrophenyl)glutathione + HCl [Aksoy 2016]; glutathione + 1-chloro-2,4-dinitrobenzene -> chloride + 2,4-dinitrophenyl-glutathione [Dobritzsch 2020]
Inhibitors (-) in Alburnus tarichi: Ag+ [Aksoy 2016, Dobritzsch 2020]; Cd2+ [Aksoy 2016]; Co2+ [Aksoy 2016]; Cr2+ [Aksoy 2016]; Cu2+ [Aksoy 2016]; Fe3+ [Aksoy 2016]; Pb2+ [Aksoy 2016]; Zn2+ [Aksoy 2016]
IC50 in Alburnus tarichi: 0.011 mM for Ag+ (pH and temperature not specified in the publication) [Dobritzsch 2020]
KM in Alburnus tarichi: 0.53 mM for glutathione (pH and temperature not specified in the publication) [Aksoy 2016]; 1.59 mM for 1-chloro-2,4-dinitrobenzene (pH and temperature not specified in the publication) [Aksoy 2016]
Localisation in Alburnus tarichi: cytosol [Dobritzsch 2020]
Source tissue in Alburnus tarichi: muscle [Aksoy 2016]
Subunits in Alburnus tarichi: heterodimer [Aksoy 2016]
Purification in Alburnus tarichi: glutathione agarose affinity column chromatography [Aksoy 2016]
Names used in Alburnus tarichi: glutathione S-transferase [Aksoy 2016, Dobritzsch 2020]; GST [Aksoy 2016, Dobritzsch 2020]

Protein in Hyphantria cunea: gst (Q4ACU7) (sigma class isozyme, gene gst; fall webworm, gene gst, sigma class isozyme) [Yamamoto 2007]
Substrates and products in Hyphantria cunea: glutathione + 1-chloro-2,4-dinitrobenzene -> chloride + 2,4-dinitrophenyl-glutathione [Yamamoto 2007]; glutathione + 4-hydroxynonenal -> ? [Yamamoto 2007]
Inhibitors (-) in Hyphantria cunea: deltamethrin (an insecticide) [Yamamoto 2007]; fenitrothion (an insecticide) [Yamamoto 2007]; permethrin (an insecticide) [Yamamoto 2007]
KM in Hyphantria cunea: 0.41 mM for 1-chloro-2,4-dinitrobenzene (pH 8.0, 30°C, recombinant enzyme) [Yamamoto 2007]; 0.53 mM for 4-hydroxynonenal (pH 8.0, 30°C, recombinant enzyme) [Yamamoto 2007]
Source tissue in Hyphantria cunea: larva (four-instar larvae) [Yamamoto 2007]
Subunits in Hyphantria cunea: x * 23204, sequence calculation [Yamamoto 2007]
Molecular weight in Hyphantria cunea: 23204 Da (x * 23204, sequence calculation) [Yamamoto 2007]
pH optimum in Hyphantria cunea: 8 (assay at) [Yamamoto 2007]
Temperature optimum in Hyphantria cunea: 30 °C (assay at) [Yamamoto 2007]
pI in Hyphantria cunea: 8.75 (sequence calculation) [Yamamoto 2007]
pH stability in Hyphantria cunea: 6-11 (purified recombinant enzyme, 75% remaining activity) [Yamamoto 2007]
Thermal stability in Hyphantria cunea: 50 °C (30 min, purified recombinant enzyme, stable) [Yamamoto 2007]
Cloning in Hyphantria cunea: gene gst, DNA and amino acid sequence determination and analysis, phylogenetic tree, sequence comparisons, overexpression of soluble enzyme in Escherichia coli [Yamamoto 2007]
Purification in Hyphantria cunea: recombinant enzyme from Escherichia coli to homogeneity [Yamamoto 2007]
Names used in Hyphantria cunea: glutathione S-transferase [Yamamoto 2007]; GST [Yamamoto 2007]

Protein in Penaeus monodon: isozymes of classes mu, pi, theta, alpha, and tau [Pflugmacher 2005]
Natural substrates and products in Penaeus monodon: glutathione + microcystin-LR -> ? (cyanobacterial toxins are hypothesized to contribute to the mortality of prawns, many aquatic organisms have the possibility of detoxifying cyanobacterial toxins, e.g. nodularin or microcystin-LR, via conjugation to glutathione) [Pflugmacher 2005]; glutathione + nodularin -> ? (cyanobacterial toxins are hypothesized to contribute to the mortality of prawns, many aquatic organisms have the possibility of detoxifying cyanobacterial toxins, e.g. nodularin or microcystin-LR, via conjugation to glutathione) [Pflugmacher 2005]
Substrates and products in Penaeus monodon: glutathione + 1,2-dichloro-4-nitrobenzene -> ? (substrate of the mu class isozyme) [Pflugmacher 2005]; glutathione + 1,2-epoxy-3-(p-nitrophenoxy)-propane -> ? (substrate of the theta class isozyme) [Pflugmacher 2005]; glutathione + 1-chloro-2,4-dinitrobenzene -> chloride + 2,4-dinitrophenyl-glutathione (substrate of mu, pi, theta, alpha, and tau class isozymes) [Pflugmacher 2005]; glutathione + 4-nitrobenzyl chloride -> chloride + 4-nitrobenzyl-glutathione (substrate of the alpha class isozyme) [Pflugmacher 2005]; glutathione + ethacrynic acid -> ? (substrate of the pi class isozyme) [Pflugmacher 2005]; glutathione + fluorodifen -> ? (substrate of the tau class isozyme) [Pflugmacher 2005]; glutathione + microcystin-LR -> ? (a cyanobacterial toxin) [Pflugmacher 2005]; glutathione + nodularin -> ? (a cyanobacterial toxin) [Pflugmacher 2005]; isozyme-dependent tissue-specific substrate specificity, overview [Pflugmacher 2005]
Activators (+) in Penaeus monodon: low cyanobacterial toxin content was correlated with high elevation of enzymes and high toxin content with low elevation of isozymes [Pflugmacher 2005]
Localisation in Penaeus monodon: cytosol [Pflugmacher 2005]
Source tissue in Penaeus monodon: head [Pflugmacher 2005]; hepatopancreas [Pflugmacher 2005]; isozyme-dependent tissue-specific substrate specificity, overview [Pflugmacher 2005]; muscle [Pflugmacher 2005]
Names used in Penaeus monodon: glutathione S-transferase [Pflugmacher 2005]; GST [Pflugmacher 2005]

Protein in Hyriopsis cumingii: A0A023I760 [Li 2015]
Substrates and products in Hyriopsis cumingii: 1-chloro-2,4-dinitrobenzene + glutathione -> S-(2,4-dinitrophenyl)glutathione + HCl [Li 2015]
Expression in Hyriopsis cumingii: up-regulated (the mRNA expression is significantly up-regulated in all tissues after stimulation with peptidoglycan and lipopolysaccharide. The expression of mRNA in kidney and foot is also significantly (about 38fold) up-regulated by microcystin-LR) [Li 2015]
Source tissue in Hyriopsis cumingii: adductor muscle [Li 2015]; foot [Li 2015]; gill [Li 2015]; gonad [Li 2015]; hemocyte [Li 2015]; hepatopancreas (strongest expression) [Li 2015]; intestine [Li 2015]; kidney [Li 2015]; mantle [Li 2015]
Subunits in Hyriopsis cumingii: x * 23300, calculated from amino acid sequence [Li 2015]
Molecular weight in Hyriopsis cumingii: 23300 Da [Li 2015]
pH optimum in Hyriopsis cumingii: 8 [Li 2015]
Temperature optimum in Hyriopsis cumingii: 35 °C [Li 2015]
Cloning in Hyriopsis cumingii: expressed in Escherichia coli BL21(DE3)-pLysS cells [Li 2015]
Purification in Hyriopsis cumingii: nickel affinity resin column chromatography [Li 2015]
Names used in Hyriopsis cumingii: GSTS [Li 2015]; sigma-class glutathione S-transferase [Li 2015]

Protein in Sarcoptes scabiei: Q5ISV1 (ssGST3) [Pettersson 2005]; Q2YFE6, Q2YFE7, Q2YFE8, Q2YFE9, Q5ISV1, Q8I9R9 (Q2YFE6: delta GST isozyme; type hominis, delta GST isozyme; Q2YFE7: delta GST isozyme; type hominis, delta GST isozyme; Q2YFE8: delta GST isozyme; type hominis, delta GST isozyme; Q2YFE9: mu GST isozyme; type hominis, mu GST isozyme; Q5ISV1: delta GST isozyme; var. vulpes delta, the astigmatid mite, delta GST isozyme; Q5ISV1: mu GST isozyme; type hominis, mu GST isozyme; Q8I9R9: type hominis) [Dougall 2005]
Natural substrates and products in Sarcoptes scabiei: GST may play a role in the pathophysiology associated with crusted scabies [Dougall 2005]
Substrates and products in Sarcoptes scabiei: 1-chloro-2,4-dinitrobenzene + GSH -> S-(2,4-dinitrophenyl)glutathione + HCl [Pettersson 2005]
KM in Sarcoptes scabiei: 0.28 mM for 1-chloro-2,4-dinitrobenzene (ssGST3) [Pettersson 2005]
kcat in Sarcoptes scabiei: 193 s-1 for 1-chloro-2,4-dinitrobenzene (ssGST3) [Pettersson 2005]
Cloning in Sarcoptes scabiei: expression in Escherichia coli [Pettersson 2005]; DNA and amino acid sequence determination and analysis, phylogenetic analysis [Dougall 2005]; orf Yv4019D08, DNA and amino acid sequence determination and analysis, phylogenetic analysis [Dougall 2005]; orf Yv4022A06, DNA and amino acid sequence determination and analysis, phylogenetic analysis [Dougall 2005]; orf Yv5001D03, DNA and amino acid sequence determination and analysis, phylogenetic analysis [Dougall 2005]; orf Yv5001F03, DNA and amino acid sequence determination and analysis, phylogenetic analysis [Dougall 2005]; orf Yv5004H11, DNA and amino acid sequence determination and analysis, phylogenetic analysis [Dougall 2005]
Purification in Sarcoptes scabiei: recombinant [Pettersson 2005]
Names used in Sarcoptes scabiei: delta-class glutathione S-transferase [Pettersson 2005]; ssGST3 [Pettersson 2005]; ssGST5 [Pettersson 2005]; glutathione S-transferase [Dougall 2005]; GST [Dougall 2005]

References:
[Edwards 1996] Edwards, R. Characterization of glutathione transferases and glutathione peroxidases in pea (Pisum sativum) (1996), Physiol. Plant., 98, 594-604.
[Jakoby 1977] Jakoby, W.B.; Keen, J.H. A triple-threat in detoxification: the glutathione S-transferases (1977), Trends Biochem. Sci., 2, 229-231.
[Yang 2003] Yang, H.L.; Zeng, Q.Y.; Nie, L.J.; Zhu, S.G.; Zhou, X.W. Purification and characterization of a novel glutathione S-transferase from Atactodea striata (2003), Biochem. Biophys. Res. Commun., 307, 626-631.
[Pettersson 2005] Pettersson, E.U.; Ljunggren, E.L.; Morrison, D.A.; Mattsson, J.G. Functional analysis and localisation of a delta-class glutathione S-transferase from Sarcoptes scabiei (2005), Int. J. Parasitol., 35, 39-48.
[Park 2005b] Park, H.J.; Cho, H.Y.; Kong, K.H. Purification and biochemical properties of glutathione S-transferase from Lactuca sativa (2005), J. Biochem. Mol. Biol., 38, 232-237.
[Dougall 2005] Dougall, A.; Holt, D.C.; Fischer, K.; Currie, B.J.; Kemp, D.J.; Walton, S.F. Identification and characterization of Sarcoptes scabiei and Dermatophagoides pteronyssinus glutathione S-transferases: implication as a potential major allergen in crusted scabies (2005), Am. J. Trop. Med. Hyg., 73, 977-984.
[Yamamoto 2007] Yamamoto, K.; Fujii, H.; Aso, Y.; Banno, Y.; Koga, K. Expression and characterization of a sigma-class glutathione S-transferase of the fall webworm, Hyphantria cunea (2007), Biosci. Biotechnol. Biochem., 71, 553-560.
[Pflugmacher 2005] Pflugmacher, S.; Wiegand, C.; Werner, S.; Schroeder, H.; Kankaanpaeae, H. Activity and substrate specificity of cytosolic and microsomal glutathione S-transferase in australian black tiger prawns (Penaeus monodon) after exposure to cyanobacterial toxins (2005), Environ. Toxicol., 20, 301-307.
[Fortin 2006] Fortin, P.D.; Horsman, G.P.; Yang, H.M.; Eltis, L.D. A glutathione S-transferase catalyzes the dehalogenation of inhibitory metabolites of polychlorinated biphenyls (2006), J. Bacteriol., 188, 4424-4430.
[Huang 2008a] Huang, Q.; Liang, L.; Wei, T.; Zhang, D.; Zeng, Q. Purification and partial characterization of glutathione transferase from the teleost Monopterus albus (2008), Comp. Biochem. Physiol. C, 147C, 96-100.
[Calmes 2015] Calmes, B.; Morel-Rouhier, M.; Bataille-Simoneau, N.; Gelhaye, E.; Guillemette, T.; Simoneau, P. Characterization of glutathione transferases involved in the pathogenicity of Alternaria brassicicola (2015), BMC Microbiol., 15, 123.
[Aksoy 2016] Aksoy, M.; Ozaslan, M.S.; Kufrevioglu, O.I. Purification of glutathione S-transferase from Van Lake fish (Chalcalburnus tarichii Pallas) muscle and investigation of some metal ions effect on enzyme activity (2016), J. Enzyme Inhib. Med. Chem., 31, 546-550.
[Li 2015] Li, H.; Yang, Z.; Huang, Q.; Li, Y. Molecular cloning and characterization of a sigma-class glutathione S-transferase from the freshwater mussel Hyriopsis cumingii (2015), Microbiol. Immunol., 59, 219-230.
[Zhang 2020] Zhang, X.; Shen, G.; Wang, Y.; Huang, P.; Ame, K.H.; Zang, Y.; Shen, H. Molecular characterization, expression and enzyme activity of three glutathione S-transferase genes from Eriocheir sinensis under pesticide stresses (2020), Comp. Biochem. Physiol. C, 230, 108700 .
[Temel 2018] Temel, Y.; Kocyigit, U.M.; Taysi, M.S.; Goekalp, F.; Guerdere, M.B.; Budak, Y.; Ceylan, M.; Guelcin, I.; Ciftci, M. Purification of glutathione S-transferase enzyme from quail liver tissue and inhibition effects of (3aR,4S,7R,7aS)-2-(4-((E)-3-(aryl)acryloyl)phenyl)-3a,4,7,7a-tetrahydro-1H-4,7-methanoisoindole-1,3(2H)-dione derivatives on the enzyme activity (2018), J. Biochem. Mol. Toxicol., 32, e22034 .
[Yamamoto 2016] Yamamoto, K.; Hirowatari, A.; Shiotsuki, T.; Yamada, N. Biochemical characterization of an unclassified glutathione S-transferase of Plutella xylostella (2016), J. Pestic. Sci., 41, 145-151 .
[Dobritzsch 2020] Dobritzsch, D.; Grancharov, K.; Hermsen, C.; Krauss, G.J.; Schaumloeffel, D. Inhibitory effect of metals on animal and plant glutathione transferases (2020), J. Trace Elem. Med. Biol., 57, 48-56 .